Ligand: SLC32A1+GAD1
Organism: Homo sapiens

Receptors in cell-cell communication lists:
- GABBR1 (Gamma-aminobutyric acid type B receptor subunit 1): listed by CellChatDB v2; GABA-B signalling; non-protein signaling; PMID 32871173, 30541966
- GABBR2 (Gamma-aminobutyric acid type B receptor subunit 2): listed by CellChatDB v2; GABA-B signalling; non-protein signaling; PMID 32871173, 30541966
- GABRA1+GABRB2: listed by CellChatDB v2; GABA-A signalling; non-protein signaling; PMID 34417930, 23038269
- GABRA1+GABRB2+GABRD: listed by CellChatDB v2; GABA-A signalling; non-protein signaling; PMID 34417930, 23038269
- GABRA1+GABRB2+GABRG2: listed by CellChatDB v2; GABA-A signalling; non-protein signaling; PMID 34417930, 23038269
- GABRA1+GABRB3: listed by CellChatDB v2; GABA-A signalling; non-protein signaling; PMID 34417930, 23038269
- GABRA1+GABRB3+GABRG2: listed by CellChatDB v2; GABA-A signalling; non-protein signaling; PMID 34417930, 23038269
- GABRA2+GABRB3+GABRG2: listed by CellChatDB v2; GABA-A signalling; non-protein signaling; PMID 34417930, 23038269
- GABRA3+GABRB3+GABRE: listed by CellChatDB v2; GABA-A signalling; non-protein signaling; PMID 34417930, 23038269
- GABRA3+GABRB3+GABRG2: listed by CellChatDB v2; GABA-A signalling; non-protein signaling; PMID 34417930, 23038269
- GABRA3+GABRB3+GABRQ: listed by CellChatDB v2; GABA-A signalling; non-protein signaling; PMID 34417930, 23038269
- GABRA4+GABRB2+GABRD: listed by CellChatDB v2; GABA-A signalling; non-protein signaling; PMID 34417930, 23038269
- GABRA4+GABRB3+GABRD: listed by CellChatDB v2; GABA-A signalling; non-protein signaling; PMID 34417930, 23038269
- GABRA4+GABRB3+GABRG2: listed by CellChatDB v2; GABA-A signalling; non-protein signaling; PMID 34417930, 23038269
- GABRA5+GABRB3+GABRG2: listed by CellChatDB v2; GABA-A signalling; non-protein signaling; PMID 34417930, 23038269
- GABRA6+GABRB3+GABRD: listed by CellChatDB v2; GABA-A signalling; non-protein signaling; PMID 34417930, 23038269
- GABRA6+GABRB3+GABRG2: listed by CellChatDB v2; GABA-A signalling; non-protein signaling; PMID 34417930, 23038269